Endogenous nitric oxide synthase inhibitors in the biology of disease: markers, mediators and regulators?
Endogenous nitric oxide synthase inhibitors in the biology of disease: markers, mediators and regulators?. Ben Caplin, et al. Arterioscler Thromb Vasc Biol. ;32(6):1343-1353. PMC3975829, Figure 2

L-arginine (L-Arg) is present in the circulation at >100 times the concentrations of the free endogenous methylarginines: asymmetric dimethylarginine (ADMA) and symmetric dimethylarginine (SDMA). ADMA but not SDMA inhibits all three isoforms of nitric oxide synthase (NOS), decreasing the production of nitric oxide. L-arginine and the free methylarginines are thought to enter the cell (shown on the left) through the y+ transporter. ADMA and SDMA are generated intracellularly following the methylation, by protein-arginine methyltransferases (PRMT), and subsequent proteolysis, of constituent protein arginine residues. ADMA can regulate protein expression through both NO-dependent and –independent pathways. ADMA but not SDMA is hydrolysed by DDAH to form dimethylamine (DMA) and L-citrulline (L-Cit), which can be reincorporated into proteins. The majority of ADMA is metabolised by DDAHs with the product DMA excreted in the urine whereas SDMA is excreted intact. Both SDMA and ADMA are substrates for AGXT2, which is expressed only in kidney (right) and liver (not shown), leading to the formation of, respectively, symmetrical and asymmetrical, dimethylguanidino valeric acid (DGV) that is also excreted in the urine. Dotted arrows show metabolic pathways for which limited in vivo evidence is available. Acetylation of ADMA has also been described but is not shown. Monomethylarginine (not shown for clarity) is thought to have a similar actions, distribution, and degradation pathway to ADMA.
